Protein: EXOC7 (exocyst complex component 7)
Species: Homo sapiens
Database: PhosphoSitePlus regulatory sites
Protein type: Cytoskeletal
UniProt: Q9UPT5

Modified sites with a known effect (1):
- S250 phosphorylation: SSSGVPYsPAIPNKR | function: molecular association, regulation | process: exocytosis, induced; cell motility, induced; cytoskeletal reorganization | protein binding: EXOC4 (induced); EXOC8 (induced) | PMID 22595671
